MNXR146476: N-acetyllactosaminide alpha-2,3-sialyltransferase

Reaction: CMP + a neolactoside IV(3)-alpha-NeuAc-nLc4Cer(d18:1(4E)) = CMP-N-acetyl-beta-neuraminate + a neolactoside nLc4Cer(d18:1(4E))
Not balanced or not checked.
EC numbers: 2.4.3.6 (N-acetyllactosaminide alpha-2,3-sialyltransferase)

The same reaction in each source database:
- KEGG R04656: CMP-N-acetylneuraminate + beta-D-Galactosyl-(1->4)-N-acetyl-beta-D-glucosaminyl-(1->3)-beta-D-galactosyl-(1->4)-beta-D-glucosyl-(1<->1)-ceramide <=> CMP + alpha-N-Acetylneuraminyl-2,3-beta-D-galactosyl-1,4-N-acetyl-beta-D-glucosaminyl-1,3-beta-D-galactosyl-1,4-D-glucosylceramide
- MetaCyc 2.4.99.10-RXN: CMP-N-acetyl-beta-neuraminate + a neolactotetraosylceramide => a ganglioside LM1 + CMP + H+
- Rhea 18913: a neolactoside nLc4Cer(d18:1(4E)) + CMP-N-acetyl-beta-neuraminate = a neolactoside IV(3)-alpha-NeuAc-nLc4Cer(d18:1(4E)) + CMP + H(+)
